Caption: Metabolic pathways from Neocallimastix cameroonii. Adopted from [, ]. Primary and preferential electron disposal for hydrogen production is marked blue. Secondary cytosolic electron disposal is marked red. Enzymes are marked as numbers: 1. Embden–Meyerof pathway, 2. phosphoenolpyruvate carboxykinase, 3. malate dehydrogenase, 4. fumarase, 5. fumarate reductase, 6. pyruvate kinase, 7. lactate dehydrogenase, 8. pyruvate formate lyase, 9. alcohol dehydrogenase E, 10. malic enzyme, 11. pyruvate ferredoxin oxidoreductase, 12. ferredoxin hydrogenase, 13?. Possible bifurcating hydrogenase, 14. acetate:succinate CoA transferase, 15. succinyl-CoA synthetase. PEP, phosphoenolpyruvate; OXAC, oxaloacetate; MAL, malate; FUM, fumarate; PYR, pyruvate; AcCoA, acetyl coenzyme A; CoA, coenzyme A; Frdx, ferredoxin; SucCoA, succinyl coenzyme A
Paper: Metabolic shift towards increased biohydrogen production during dark fermentation in the anaerobic fungus Neocallimastix cameroonii G341. Marcus Stabel, et al. Biotechnol Biofuels Bioprod. 2022;15:96. PMC9484062, F6
Pathway figure: Metabolic shift towards increased biohydrogen production during dark fermentation in the anaerobic fungus Neocallimastix cameroonii G341
